MNXR158926: Heptanal transport out of mitochondria into the cytosol

Reaction: Heptanal (MNXM1093204) [side 1] = Heptanal (MNXM1093204) [side 2]
Mass and charge balanced. Transport between compartments.
Compounds:
- Heptanal (MNXM1093204; biggM:hptal)

The same reaction in each source database:
- BiGG HPTALt_m (Heptanal transport out of mitochondria into the cytosol): Heptanal [cytosol] = Heptanal [mitochondrion]
